Organism: Desulfuromonadales
Source: RegPrecise 3
Regulator type: RNA regulatory element
Genomes: Geobacter uraniumreducens Rf4 (9 genes); Geobacter sulfurreducens PCA (7 genes); Geobacter metallireducens GS-15 (11 genes); Desulfuromonas acetoxidans DSM 684 (6 genes); Geobacter sp. FRC-32 (9 genes); Pelobacter carbinolicus str. DSM 2380 (7 genes); Geobacter sp. M21 (7 genes)

Regulated gene orthologs, most conserved first:
- moeA (Molybdopterin biosynthesis protein MoeA): 7 of 7 genomes (Gura_3541, GSU2703, Gmet_1804, Dace_1420, Geob_1627, Pcar_0256, GM21_1950)
- aor (Tungsten-containing aldehyde ferredoxin oxidoreductase (EC 1.2.7.5)): 6 of 7 genomes (Gura_2421, Gmet_1802, Dace_1415, Geob_0269, Pcar_0665, GM21_2933)
- tupB (ABC-type tungstate transport system, periplasmic binding protein): 5 of 7 genomes (Gura_3544, GSU2700, Gmet_1041, Dace_1417, Geob_0274)
- tupA (ABC-type tungstate transport system, permease protein): 5 of 7 genomes (Gura_3543, GSU2701, Gmet_1040, Dace_1418, Geob_1629)
- tupC (ABC-type tungstate transport system, ATP-binding protein): 5 of 7 genomes (Gura_3542, GSU2702, Gmet_1039, Dace_1419, Geob_0275)
- moaC (Molybdenum cofactor biosynthesis protein MoaC): 5 of 7 genomes (Gura_3540, GSU2704, Gmet_1037, Geob_1626, GM21_1949)
- moaB (Molybdenum cofactor biosynthesis protein MoaB): 4 of 7 genomes (Gura_3539, GSU2705, Gmet_1036, GM21_1948)
- moaE (Molybdenum cofactor biosynthesis protein MoaE): 2 of 7 genomes (Gura_3545, GSU2699)
- COG0437 (Fe-S-cluster-containing hydrogenase components): 2 of 7 genomes (Gmet_1803, GM21_1610)
- tupP (Predicted molybdate/tungstate porin): 2 of 7 genomes (Gmet_1042, Geob_0273)
- aor3 (Tungsten-containing aldehyde:ferredoxin oxidoreductase (EC 1.2.7.5)): 1 of 7 genomes (Gura_3550)
- aor2 (Tungsten-containing aldehyde:ferredoxin oxidoreductase (EC 1.2.7.5)): 1 of 7 genomes (Pcar_2514)
- modA (Molybdenum ABC transporter, periplasmic molybdenum-binding protein ModA (TC 3.A.1.8.1)): 1 of 7 genomes (Pcar_2782)
- modB (Molybdenum transport system permease protein ModB (TC 3.A.1.8.1)): 1 of 7 genomes (Pcar_2783)
- modC (Molybdenum transport ATP-binding protein ModC (TC 3.A.1.8.1)): 1 of 7 genomes (Pcar_2784)

Regulog: MOCO_RNA_motif - Desulfuromonadales
Biological process: Molybdopterin biosynthesis; Tungsten homeostasis; Molybdenum homeostasis
Effector: Molybdenum
Regulator family: RF01055
